L-arginine biosynthesis in Bacillus thuringiensis (strain Al Hakam)

Class: Amino-acid biosynthesis

Sub-pathway: N(2)-acetyl-L-ornithine from L-glutamate
Step 2 of 4: Acetylglutamate kinase, gene argB (BALH_3745), UniProt A0RID0, EC 2.7.2.8
  N-acetyl-L-glutamate + ATP = N-acetyl-L-glutamyl 5-phosphate + ADP [RHEA:14629]
  Location: Cytoplasm
  Function: Catalyzes the ATP-dependent phosphorylation of N-acetyl-L-glutamate.
  Evidence for the pathway: by sequence model

Sub-pathway: carbamoyl phosphate from bicarbonate
Step 1 of 1: Carbamoyl phosphate synthase large chain, gene carB (BALH_3516), UniProt A0RHQ8, EC 6.3.4.16, 6.3.5.5
  hydrogencarbonate + L-glutamine + 2 ATP + H2O = carbamoyl phosphate + L-glutamate + 2 ADP + phosphate + 2 H(+) [RHEA:18633]
  hydrogencarbonate + NH4(+) + 2 ATP = carbamoyl phosphate + 2 ADP + phosphate + 2 H(+) [RHEA:18029]
  Cofactors: Mg(2+), Mn(2+)
  Function: Large subunit of the glutamine-dependent carbamoyl phosphate synthetase (CPSase). CPSase catalyzes the formation of carbamoyl phosphate from the ammonia moiety of glutamine, carbonate, and phosphate donated by ATP, constituting the first step of 2 biosynthetic pathways, one leading to arginine and/or urea and the other to pyrimidine nucleotides. The large subunit (synthetase) binds the substrates ammonia (free or transferred from glutamine from the small subunit), hydrogencarbonate and ATP and carries out an ATP-coupled ligase reaction, activating hydrogencarbonate by forming carboxy phosphate which reacts with ammonia to form carbamoyl phosphate.
  Evidence for the pathway: by sequence model

Sub-pathway: L-arginine from L-ornithine and carbamoyl phosphate
Step 2 of 3: Argininosuccinate synthase, gene argG (BALH_4210), UniProt A0RJM4, EC 6.3.4.5
  L-citrulline + L-aspartate + ATP = 2-(N(omega)-L-arginino)succinate + AMP + diphosphate + H(+) [RHEA:10932]
  Location: Cytoplasm
  Evidence for the pathway: by sequence model
Step 3 of 3: Argininosuccinate lyase, gene argH (BALH_4209), UniProt A0RJM3, EC 4.3.2.1
  2-(N(omega)-L-arginino)succinate = fumarate + L-arginine [RHEA:24020]
  Location: Cytoplasm
  Evidence for the pathway: by sequence model
